Curated chemical-gene interactions, Comparative Toxicogenomics Database
Organism: Homo sapiens

Effects on cell and tissue processes:
- [Hydrogen Peroxide affects carbohydrate metabolic process] which results in increased abundance of the compound, in Myocytes, Cardiac, Cell Line, Transformed (PMID 35227738)

Compound: Galactitol (MeSH D004376)
